Type: protein
Organism: Homo sapiens

Targets:
- [this protein] up-regulates Apoptosis (phenotype) (indirect). PMID 12807881
- [this protein] up-regulates Cell_death (phenotype) (indirect). PMID 12807881
- [this protein] up-regulates MAPK11 (indirect). PMID 12807881
- [this protein] up-regulates MAPK12 (indirect). PMID 12807881
- [this protein] up-regulates MAPK13 (indirect). PMID 12807881
- [this protein] up-regulates MAPK14 (indirect). PMID 12807881
- [this protein] up-regulates MAPK8 (indirect). PMID 12807881
- [this protein] up-regulates p38 (protein family) (indirect). PMID 12807881
- [this protein] up-regulates the activity of STK38L by ubiquitination at Lys119, Lys73. PMID 35670107
- [this protein] up-regulates the activity of WASHC1 by ubiquitination at Lys220. PMID 23452853
- [this protein] down-regulates PIK3C2B by ubiquitination. PMID 22128329
- [this protein] destabilizes PPARG by ubiquitination. PMID 33385414
- [this protein] down-regulates the quantity of ULK1 by ubiquitination. PMID 35670107
- [this protein] destabilizes ULK1 by ubiquitination at Lys572, Lys569. PMID 35670107

Regulator: TRIM27
Identifier: P14373
Protein name: Zinc finger protein RFP